CCDC183-AS1 (Homo sapiens): relations recorded in Comparative Toxicogenomics Database
Gene-to-gene relations here were derived automatically, often by joining two papers through a shared chemical. They need not mean that one gene acts on the other.

CCDC183-AS1 controls expression of CCDC183 [PMID 33656867].
CCDC183-AS1 is affected by aristolochic acid A [PMID 33212167]; dicrotophos [PMID 28302478]; hydroxyl [PMID 33656867]; ozone [PMID 33656867]; sunitinib [PMID 31533062].